ATXN7L3: pathway-derived functional interactions
Reactome functional interaction network. Organism: Homo sapiens.

- ATXN7L3 is functionally linked, without direction, to [same complex] ATXN7, ENY2, KAT2A, SAP130, SGF29, SUPT20H, SUPT3H, SUPT7L, TADA1, TADA2B, TADA3, TAF10, TAF12, TAF5L, TAF6L, TAF9, TRRAP, USP22.